Ms4a2 (MGI:MGI:95495)
Organism: Mus musculus
Type: Gene Ontology causal activity model

Annotated activities:
- Ms4a2 acts causally upstream of or within signal transduction [direct assay: PMID 12192036]
- Ms4a2 acts causally upstream of or within cell surface receptor signaling pathway (occurs in mast cell) [direct assay: PMID 9000133]
Other statements:
- Ms4a2 (contributes to IgE binding (occurs in mast cell)) [direct assay: PMID 14764707]
- Ms4a2 (located in external side of plasma membrane (part of mast cell)) [direct assay: PMID 14764707]
- Ms4a2 (located in external side of plasma membrane) [direct assay: PMID 2527850]
- Ms4a2 (located in membrane raft) [author statement supported by traceable reference: PMID 12192036]
- Ms4a2 (located in plasma membrane) [direct assay: PMID 2527850]
- Ms4a2 (part of Fc-epsilon receptor I complex (part of mast cell)) [direct assay: PMID 14764707]